Regulog: ZntR - Psychromonadaceae/Aeromonadales
Species: Psychromonadaceae/Aeromonadales
Database: RegPrecise 3
Biological process: Zinc resistance
Effector: Zinc ion, (Zn2+)
Regulator family: MerR
Regulator type: Transcription factor
Regulation mode: activator
Genomes: Psychromonas sp. CNPT3 (2 genes); Aeromonas hydrophila subsp. hydrophila ATCC 7966 (1 genes); Aeromonas salmonicida subsp. salmonicida A449 (1 genes)
Most common sites: ACCTTGGACTTAACACCAAGGT, ACCTTAGATTCAACTCTAAGGT

Regulated gene orthologs, most conserved first:
- zntA (Lead, cadmium, zinc and mercury transporting ATPase (EC 3.6.3.3) (EC 3.6.3.5)): 2 of 3 genomes (AHA_0629, ASA_0629)
- zntR (Zinc resistance transcriptional regulator, MerR family): 1 of 3 genomes (PCNPT3_08420)
- PF03773 (Putative permease of unknown function DUF318): 1 of 3 genomes (PCNPT3_08425)
